# N-Methyltryptamine
KEGG compound C06213
Also called: N-Methylindoleethylamine; 1-Methyl-2-(3-indolyl)ethylamine

Properties
  Formula: C11H14N2
  Exact mass: 174.1157
  Mol weight: 174.24

Reactions
  S-Adenosyl-L-methionine + Tryptamine <=> S-Adenosyl-L-homocysteine + N-Methyltryptamine (R02174, EC 2.1.1.49)

Pathways
  Tryptophan metabolism (map00380)
  Metabolic pathways (map01100)

Classification
  Phytochemical compounds > Alkaloids > Alkaloids derived from tryptophan and anthranilic acid > Indole alkaloids

Cross-references
  CAS: 61-49-4
  PubChem: 8460
  ChEBI: 28136
  KNApSAcK: C00026521
  PDB-CCD: 1HU[PDBj]
  NIKKAJI: J213.548E
